Valine, leucine and isoleucine degradation in Saccharomyces cerevisiae S288C
Subsystem of Smallbone2013 - Yeast metabolic model with modular rate law (BioModels BIOMD0000000472), a genome-scale metabolic model of Saccharomyces cerevisiae S288C. It holds 4 reactions.
The model assigns no subsystems; reactions are grouped by the KEGG pathway of their KEGG reaction, so a group may be only a fragment of its pathway.

1. hydroxymethylglutaryl CoA synthase (r_0559)
   acetoacetyl-CoA + acetyl-CoA ⇌ 3-hydroxy-3-methylglutaryl-CoA + CoA  (cell)

2. isoleucine transaminase (r_0663)
   (S)-3-methyl-2-oxopentanoate + L-glutamate ⇌ 2-oxoglutarate + L-isoleucine  (cell)

3. leucine transaminase (r_0699)
   4-methyl-2-oxopentanoate + L-glutamate ⇌ 2-oxoglutarate + L-leucine  (cell)

4. valine transaminase (r_1087)
   3-methyl-2-oxobutanoate + L-glutamate ⇌ 2-oxoglutarate + L-valine  (cell)